# Deleted entry
EC 2.8.2.12
